TULP4: pathway-derived functional interactions
Reactome functional interaction network. Organism: Homo sapiens.

- TULP4 is acted on by [catalysis] COPS2, COPS3, COPS4, COPS5, COPS6, COPS7A, COPS7B, COPS8, GPS1.
- TULP4 is functionally linked, without direction, to [same complex, shared input] CAND1, CCDC22, COMMD1, DCUN1D1, NEDD8, UBE2F.
- TULP4 is functionally linked, without direction, to [same complex] CUL5, ELOB, ELOC, RNF7.